Fatty acid-binding proteins: role in metabolic diseases and potential as drug targets
Fatty acid-binding proteins: role in metabolic diseases and potential as drug targets. Masato Furuhashi, et al. Nat Rev Drug Discov. ;7(6):489. PMC2821027, F2

a. Other than general functions of the fatty acid-binding protein (FABP), adipocyte FABP (A-FABP; FABP4) interacts with hormone-sensitive lipase (HSL) to potentially modulate its catalytic activity and integrates several signalling networks that control inflammatory responses potentially through JNK/inhibitor of kappa kinase (IKK) and insulin action in the adipocyte. In addition to regulating fatty-acid influx, A-FABP is also important in controlling adipocyte lipid hormone production to regulate distant targets. The transcriptional events resulting from these actions are not fully understood. b. In the macrophage, A-FABP regulates inflammatory responses via the IKK-nuclear factor-κB (NF-κB) pathway and attenuates cholesterol efflux through inhibition of the peroxisome proliferator-activated receptor-γ (PPAR-γ)-liver X receptor-α (LXR-α)-ATP-binding cassette A1 (ABCA1) pathway. In both macrophages and adipocytes, A-FABP has a critical role in integrating lipid signals to organelle responses, particularly in the endoplasmic reticulum (ER). AP1, adaptor protein 1; IGF, insulin-like growth factor; IRS, insulin receptor substrate; TNF, tumour necrosis factor.

Text mining of the figure suggests these Homo sapiens genes: TNF, NFKB1, IRS1, IRS4, CD36, MAPK10, IKBKG, MAPK8, IRS2, LIPE, SERPINF2, CHUK, NR1H3, IKBKB, FABP4, MAPK9
